MNXR121754: RXN-4763.c

Reaction: formononetin 7-O-glucoside-6''-O-malonate + H2O = 2 H(+) + malonate + ononin
Mass and charge balanced.
Compounds:
- formononetin 7-O-glucoside-6''-O-malonate (MNXM1371848; chebi:80389), C25H24O12, charge 0, SMILES COC1=CC=C(C2=COC3=CC(O[C@@H]4O[C@H](COC(=O)CC(=O)O)[C@@H](O)[C@H](O)[C@H]4O)=CC=C3C2=O)C=C1
- H2O (WATER; mnx:WATER), H2O, charge 0, SMILES [H]O[H]
- H(+) (MNXM1; mnx:PROTON), H, charge 1, SMILES [H+]
- malonate (MNXM730881; chebi:15792), C3H2O4, charge -2, SMILES O=C([O-])CC(=O)[O-]
- ononin (MNXM733814; chebi:7775), C22H22O9, charge 0, SMILES COC1=CC=C(C2=COC3=CC(O[C@@H]4O[C@H](CO)[C@@H](O)[C@H](O)[C@H]4O)=CC=C3C2=O)C=C1

The same reaction in each source database:
- MetaCyc RXN-4763: formononetin-7-O-glucoside-6''-malonate + H2O => H+ + malonate + ononin
- ModelSEED rxn24009 (RXN-4763.c): H2O + formononetin-7-O-glucoside-6''-malonate = H+ + Malonate + Ononin
